Gene cluster studied by experiment.
Organism: Streptococcus pneumoniae
Genome: CR931685.1, 1881-20535
Loci: SPC23F_0001-SPC23F_0022
Evidence: sequence homology analysis, sugar utilization assay, NMR, gas chromatography and mass spectrometry
PMID: 28837839

Genes in order:

SPC23F_0003 (wzg), 1882-3327 (+)
SPC23F_0004 (wzh), 3329-4060 (+)
SPC23F_0005 (wzd), 4066-4761 (+): transporter, TC 8.A.3.2.3
SPC23F_0006 (wze), 4771-5460 (+): transporter, TC 8.A.3.2.2
SPC23F_0007 (wchA), 5475-6842 (+): transporter, TC 9.B.18.1.2
SPC23F_0008 (wchF), 6873-8051 (+): CAZyme, GT4
SPC23F_0009 (wzy), 8351-9544 (+)
SPC23F_0010 (wchV), 9548-10519 (+): transporter, TC 4.D.1.1.3
SPC23F_0011 (wchW), 10526-11758 (+)
SPC23F_0012 (wzx), 11760-13145 (+)
SPC23F_0013 (wchX), 13153-14301 (+)
SPC23F_0014 (gtp1), 14337-15365 (+)
SPC23F_0015 (gtp2), 15381-16085 (+)
SPC23F_0016 (gtp3), 16100-16933 (+)
SPC23F_0017 (rmlA), 17093-17962 (+)
SPC23F_0018 (rmlC), 17963-18556 (+)
SPC23F_0019 (rmlB), 18569-19618 (+)
SPC23F_0020 (rmlD), 19684-20535 (+)

This is O-antigen biosynthesis locus of Streptococcus pneumoniae (PUL0453).